keto-L-tagatose (cpd34058) in ModelSEED biochemistry

formula C6H12O6, charge 0, mass 180.157; SMILES O=C(CO)[C@H](O)[C@H](O)[C@@H](O)CO; InChIKey BJHIKXHVCXFQLS-LFRDXLMFSA-N

Synonyms: (3R,4R,5S)-1,3,4,5,6-pentahydroxyhexan-2-one; L-lyxo-2-hexulose; L-tagatose

MetaCyc CPD-15825, L-Tagatose; ChEBI 134275

Formed in:
- NAD + Dulcose <=> NADH + H+ + keto-L-tagatose (rxn47298, EC 1.1.1.406)
Consumed in:
- keto-L-tagatose <=> keto-L-sorbose (rxn55125)